Telmisartan Action Pathway
Source: PathBank, through Pathway Commons. Organism: Homo sapiens.
These relations were computed from reaction records, so a cited paper may support only one of the underlying steps.

Relations between its molecules:
REN catalyses a step that precedes the step catalysed by ACE.
Angiotensin I is consumed under control of ACE.
Angiotensin I is used to produce Ile(5)-angiotensin II.
ACE controls production of Ile(5)-angiotensin II.
REN controls production of Angiotensin I.
Found in complexes with one another: AGTR1, GNAQ, GNB1, GNG2 [PMID 7972043, 9238069, 10518015, 14734786, 15004227, 15782186 and 4 more].
AGTR1 interacts with GNAQ [PMID 17498700]; GNB1, GNG2.
GNAQ interacts with GNB1 [PMID 26344197, 33961781, 35271311]; GNG2 [PMID 33961781].
GNB1 interacts with GNG2 [PMID 7972043, 9238069, 9789084, 10339615, 10518015, 10744734 and 25 more].

Genes (6): ACE, AGTR1, GNAQ, GNB1, GNG2, REN
Small molecules (2): Angiotensin I; Ile(5)-angiotensin II